# Valine Biosynthesis (SMP0002373, PW002474)

Organism: Saccharomyces cerevisiae
Category: Metabolite Pathway / Metabolic

## Description
The pathway of valine biosynthesis starts with pyruvic acid interacting with a hydrogen ion through a acetolactate synthase / acetohydroxybutanoate synthase or a acetohydroxybutanoate synthase / acetolactate synthase resulting in the release of carbon dioxide and (S)-2-acetolactate. The latter compound then interacts with a hydrogen ion through an NADPH driven acetohydroxy acid isomeroreductase resulting in the release of a NADP and an (R) 2,3-dihydroxy-3-methylvalerate. The latter compound is then dehydrated by a dihydroxy acid dehydratase resulting in the release of water and isovaleric acid. Isovaleric acid interacts with an L-glutamic acid through a Valine Transaminase resulting in a oxoglutaric acid and an L-valine.

## Proteins
Pyruvate decarboxylase isozyme 3 (PDC6, P26263); 2-dehydropantoate 2-reductase (PAN5, P38787); Dihydroxy-acid dehydratase, mitochondrial (ILV3, P39522)

## Metabolites
(R)-2,3-Dihydroxy-isovalerate; (S)-2-Acetolactate; Carbon dioxide; Hydrogen Ion; Isovaleric acid; L-Glutamic acid; L-Valine; NADP; NADPH; Oxoglutaric acid; Pyruvic acid; Water

## Reactions and transport
1. Hydrogen Ion + 2 Pyruvic acid => Carbon dioxide + (S)-2-Acetolactate; enzyme: acetohydroxybutanoate synthase / acetolactate synthase; EC 2.2.1.6
2. Hydrogen Ion + NADPH + (S)-2-Acetolactate => (R)-2,3-Dihydroxy-isovalerate + NADP; enzyme: acetohydroxy acid isomeroreductase (PAN5)
3. (R)-2,3-Dihydroxy-isovalerate => Water + Isovaleric acid; enzyme: dihydroxy acid dehydratase, mitochondrial (ILV3); EC 4.2.1.9
4. L-Glutamic acid + Isovaleric acid => L-Valine + Oxoglutaric acid; enzyme: Valine Transaminase
5. Hydrogen Ion + 2 Pyruvic acid => Carbon dioxide + (S)-2-Acetolactate; enzyme: acetolactate synthase / acetohydroxybutanoate synthase (PDC6); EC 2.2.1.6

## Regulation
Activation (+): Glycolysis and Pyruvate Dehydrogenase; Pyruvic acid

## Linked pathways
Glycolysis and Pyruvate Dehydrogenase (SMP0121135)

## References
PMID 6330094, PMID 765733, PMID 23642236, PMID 8702755, PMID 3289762, PMID 1744053, PMID 9169869, PMID 24374639